# EZH2
Type: protein
Organism: Homo sapiens
Identifier: Q15910
Protein name: Histone-lysine N-methyltransferase EZH2

Targets:
- EZH2 down-regulates the activity of Skeletal_muscle_differentiation (phenotype) (indirect). PMID 15520282
- EZH2 up-regulates the activity of AR by binding. PMID 23239736
- EZH2 is a component of Polycomb repressive complex 2 (complex). PMID 23110252
- EZH2 is a component of SUZ12/EZH2 (complex). PMID 16712789
- EZH2 represses the expression of ALDH1A1 by transcriptional regulation (indirect). PMID 22144423
- EZH2 represses the expression of DACT3 by transcriptional regulation (indirect). PMID 22144423
- EZH2 represses the expression of HOXA10 by transcriptional regulation. PMID 20565746
- EZH2 represses the expression of HOXA9 by transcriptional regulation. PMID 20565746
- EZH2 represses the expression of HOXB13 by transcriptional regulation (indirect). PMID 22808286
- EZH2 represses the expression of SNAI2 by transcriptional regulation (indirect). PMID 23836662
- EZH2 represses the expression of SSTR1 by transcriptional regulation (indirect). PMID 22144423
- EZH2 represses the expression of TWIST1 by transcriptional regulation (indirect). PMID 23836662